Ligand: DLL1
Organism: Homo sapiens
Protein name: Delta-like protein 1

Receptors in cell-cell communication lists:
NOTCH1 (Neurogenic locus notch homolog protein 1): listed by Baccin 2019 (via LIANA), CellCall (via LIANA), CellChatDB (via LIANA), CellChatDB v2, CellPhoneDB (via LIANA), CellPhoneDB v5, CellTalkDB, Cellinker (via LIANA), ConnectomeDB2025, EMBRACE (via LIANA), ICELLNET (via LIANA), ICELLNET v2, Kirouac 2010 (via LIANA), LIANA consensus, LRdb, NicheNet v1, NicheNet v2, OmniPath ligrecextra, Pavlicev 2017, Qiao 2014, Ramilowski 2015, Raredon 2019, connectomeDB2020, iTALK; NOTCH signalling; cell-cell contact; Signaling by Notch; ligand-receptor; Notch pathway; plasma membrane ligand; inferred from the human pair; literature supported; stimulation; NOTCH; PMID 22353464, 21685328, 9819428, 11006133, 30289388, 32820046, 1006133, 17537801, 98194281, 16140393
NOTCH3 (Neurogenic locus notch homolog protein 3): listed by Baccin 2019 (via LIANA), CellCall (via LIANA), CellChatDB (via LIANA), CellChatDB v2, CellPhoneDB (via LIANA), CellPhoneDB v5, CellTalkDB, Cellinker (via LIANA), ConnectomeDB2025, EMBRACE (via LIANA), ICELLNET (via LIANA), ICELLNET v2, LIANA consensus, LRdb, NicheNet v1, NicheNet v2, OmniPath ligrecextra, Pavlicev 2017, Qiao 2014, Ramilowski 2015, Raredon 2019, connectomeDB2020, iTALK; NOTCH signalling; cell-cell contact; Signaling by Notch; ligand-receptor; Notch pathway; plasma membrane ligand; literature supported; stimulation; NOTCH; PMID 22353464, 21685328, 12482954, 11006133, 18182388
NOTCH2 (Neurogenic locus notch homolog protein 2): listed by Baccin 2019 (via LIANA), CellCall (via LIANA), CellChatDB (via LIANA), CellChatDB v2, CellPhoneDB (via LIANA), CellPhoneDB v5, CellTalkDB, Cellinker (via LIANA), ConnectomeDB2025, ICELLNET (via LIANA), ICELLNET v2, LIANA consensus, LRdb, NicheNet v1, NicheNet v2, OmniPath ligrecextra, Pavlicev 2017, Qiao 2014, Ramilowski 2015, Raredon 2019, connectomeDB2020, iTALK; NOTCH signalling; cell-cell contact; Signaling by Notch; ligand-receptor; Notch pathway; plasma membrane ligand; inferred from the human pair; literature supported; stimulation; NOTCH; PMID 22353464, 21685328, 10958687, 30289388, 32820046, 9244302, 23111325
NOTCH4 (Neurogenic locus notch homolog protein 4): listed by CellCall (via LIANA), CellChatDB (via LIANA), CellChatDB v2, CellPhoneDB (via LIANA), CellPhoneDB v5, CellTalkDB, Cellinker (via LIANA), EMBRACE (via LIANA), ICELLNET v2, LIANA consensus, LRdb, NicheNet v1, NicheNet v2, OmniPath ligrecextra, Pavlicev 2017, Ramilowski 2015, connectomeDB2020, iTALK; NOTCH signalling; cell-cell contact; Signaling by Notch; ligand-receptor; Notch pathway; plasma membrane ligand; putative; stimulation; PMID 22353464, 16921404, 29910816
MTNR1A (Melatonin receptor type 1A): listed by NicheNet v1; predicted
MUSK (Muscle, skeletal receptor tyrosine-protein kinase): listed by NicheNet v2